Pathway figure: Altered Developmental and Metabolic Gene Expression in Basil Interspecific Hybrids
Paper: Altered Developmental and Metabolic Gene Expression in Basil Interspecific Hybrids. Saumya Shah, et al. Plants (Basel). 2022 Jul;11(14):1873. PMC9321874, F9
Possible Homo sapiens genes, matched automatically to the figure's text: COX10, COX15, POR

Caption: Expression analysis of chlorophyll biosynthesis pathway genes in interspecific hybrid F1 and amphidiploids. The colored pallet represents the FPKM values, numbers in green color display down−regulated genes and numbers in red color show up−regulated genes. Abbreviations: HemA, Glutamyl−tRNA reductase; HemL, Glutamate−1−semialdehyde 2, 1−aminomutase; HemB, Porphobilinogen synthase; HemC, Hydroxymethylbilane synthase; HemD, Uroporphyrinogen−III synthase; HemE, Uroporphyrinogen decarboxylase; HemF, Coproporphyrinogen−III oxidase; HemN, Oxygen-independent coproporphyrinogen−III oxidase; HemY, Oxygen−dependent protoporphyrinogen oxidase; HemH, Ferrochelatase; COX10, Protoheme IX farnesyltransferase; COX15, Cytochrome c oxidase assembly protein subunit 15; ChlH, Magnesium chelatase subunit H; ChlD, Magnesium chelatase subunit D; ChlI, Magnesium chelatase subunit I; ChlM, Magnesium protoporphyrin IX methyltransferase; ChlE, Magnesium−protoporphyrin IX monomethyl ester (oxidative) cyclase; 4VCR, Divinyl chlorophyllide a 8−vinyl−reductase; POR, Protochlorophyllide reductase; CAO, Chlorophyllide a oxygenase; ChlG, Chlorophyll synthase; CLH, Chlorophyllase; NYC1, Chlorophyll (ide) b reductase; HCAR, 7−Hydroxymethyl chlorophyll a reductase; PPH, Pheophytinase; PAO, Pheophorbide a oxygenase; RCCR Red chlorophyll catabolite reductase.
